PIGT (phosphatidylinositol glycan anchor biosynthesis, class T)
Signalling relations curated in SPIKE. Organism: Homo sapiens.

- Member of: GPI transamidase (complex)
- Interacts with: UPF3A (IP) [PMID 16169070]